Modeling the mammalian circadian clock: sensitivity analysis and multiplicity of oscillatory mechanisms (CellML model)

Publication: PMID 15363675

This CellML model runs in OpenCell to recreate the published results (figure 2C from the published paper). The model needs to be run for 160 hours with a step size of 0.1 hours, and MP, MB and MC are plotted. The model is a 1.1 modification of the orignal 1.0 model; it uses imports that are reusable in defining equations in the model. Ignore the first couple of oscillations as the model needs to stabilise. Also please note that in the version of the model presented here, parameter set 4 from the original paper has been used. The units have been checked and they are consistent.This file is known to run in OpenCell only.
ABSTRACT: We extend the study of a computational model recently proposed for the mammalian circadian clock (Proc. Natl Acad. Sci. USA 100 (2003) 7051). The model, based on the intertwined positive and negative regulatory loops involving the Per, Cry, Bmal1, and Clock genes, can give rise to sustained circadian oscillations in conditions of continuous darkness. These limit cycle oscillations correspond to circadian rhythms autonomously generated by suprachiasmatic nuclei and by some peripheral tissues. By using different sets of parameter values producing circadian oscillations, we compare the effect of the various parameters and show that both the occurrence and the period of the oscillations are generally most sensitive to parameters related to synthesis or degradation of Bmal1 mRNA and BMAL1 protein. The mechanism of circadian oscillations relies on the formation of an inactive complex between PER and CRY and the activators CLOCK and BMAL1 that enhance Per and Cry expression. Bifurcation diagrams and computer simulations nevertheless indicate the possible existence of a second source of oscillatory behavior. Thus, sustained oscillations might arise from the sole negative autoregulation of Bmal1 expression. This second oscillatory mechanism may not be functional in physiological conditions, and its period need not necessarily be circadian. When incorporating the light-induced expression of the Per gene, the model accounts for entrainment of the oscillations by light-dark (LD) cycles. Long-term suppression of circadian oscillations by a single light pulse can occur in the model when a stable steady state coexists with a stable limit cycle. The phase of the oscillations upon entrainment in LD critically depends on the parameters that govern the level of CRY protein. Small changes in the parameters governing CRY levels can shift the peak in Per mRNA from the L to the D phase, or can prevent entrainment. The results are discussed in relation to physiological disorders of the sleep-wake cycle linked to perturbations of the human circadian clock, such as the familial advanced sleep phase syndrome or the non-24h sleep-wake syndrome.
The original paper reference is cited below:
Modeling the mammalian circadian clock: sensitivity analysis and multiplicity of oscillatory mechanisms, Jean-Christophe Leloup and Albert Goldbeter, 2004, Journal of Theoretical Biology, 230, 541-562. PubMed ID: 15363675

Component MP
  values: vmP = 1.1 flux, kdmp = 0.01 first order rate constant, KAP = 0.7 nanomolar, KmP = 0.3 nanomolar, MP_init = 0.5 nanomolar
  vsP = vstot
Component MC
  values: vmC = 1 flux, kdmc = 0.01 first order rate constant, KAC = 1 nanomolar, KmC = 0.4 nanomolar, MC_init = 0.3 nanomolar
  vsC = 0.8 * vstot
Component MB
  values: vmB = 0.2 flux, kdmb = 0.01 first order rate constant, KIB = 0.8 nanomolar, MB_init = 3.1 nanomolar
  vsB = 0.7 * vstot
Component PC
  values: PC_init = 0.1 nanomolar
Component CC
  values: CC_init = 0.1 nanomolar
Component PCP
  values: PCP_init = 0.1 nanomolar
Component CCP
  values: CCP_init = 0.1 nanomolar
Component PCC
  values: PCC = PCC_init nanomolar, PCC_init = 0.1 nanomolar
  d(PCC)/dtime = V2PC * PCCP / (Kdp + PCCP) + k3 * PC * CC + k2 * PCN - (V1PC * PCC / (Kp + PCC) + k4 * PCC + k1 * PCC + kdn * PCC)
Component PCN
  values: PCN_init = 0.1 nanomolar
Component PCCP
  values: PCCP_init = 0.1 nanomolar
Component PCNP
  values: PCNP_init = 0.1 nanomolar
Component BC
  values: BC = BC_init nanomolar, BC_init = 0.1 nanomolar
  d(BC)/dtime = V2B * BCP / (Kdp + BCP) + k6 * BN + ksB * MB - (V1B * BC / (Kp + BC) + k5 * BC + kdn * BC)
Component BCP
  values: BCP_init = 0.1 nanomolar
Component BN
  values: BN_init = 0.1 nanomolar
Component BNP
  values: BNP_init = 0.1 nanomolar
Component IN
  values: IN = IN_init nanomolar, IN_init = 0.1 nanomolar
  d(IN)/dtime = k7 * BN * PCN - (k8 * IN + vdIN * IN / (Kd + IN) + kdn * IN)
Component model_parameters
  values: k1 = 0.8 first order rate constant, k2 = 0.2 first order rate constant, k3 = 0.8 second order rate constant, k4 = 0.2 first order rate constant, k5 = 0.4 first order rate constant, k6 = 0.2 first order rate constant, k7 = 0.5 second order rate constant, k8 = 0.1 first order rate constant, kdnc = 0.01 first order rate constant, kdn = 0.01 first order rate constant, kstot = 1 first order rate constant, m = 4, n = 4, vstot = 1 flux, Kd = 0.3 nanomolar, Kdp = 0.3 nanomolar, Kp = 0.1 nanomolar, Vphos = 0.6 flux, V1B = 1 flux, V1C = 0.6 flux, V2B = 0.1 flux, V2C = 0.1 flux, V2P = 0.3 flux, V2PC = 0.1 flux, V3B = 1 flux, V4B = 0.2 flux, V4PC = 0.1 flux, vdBC = 1 flux, vdBN = 0.5 flux, vdCC = 0.7 flux, vdIN = 0.8 flux, vdPC = 0.7 flux, vdPCC = 1 flux, vdPCN = 1 flux
  ksB = kstot
  ksC = kstot
  ksP = 0.5 * kstot
  V1P = Vphos
  V1PC = Vphos
  V3PC = Vphos